L-arginine biosynthesis in Dehalococcoides mccartyi (strain ATCC BAA-2100 / JCM 16839 / KCTC 5957 / BAV1)

Class: Amino-acid biosynthesis

Sub-pathway: L-arginine from L-ornithine and carbamoyl phosphate
Step 2 of 3: Argininosuccinate synthase, gene argG (DehaBAV1_1071), UniProt A5FQ73, EC 6.3.4.5
  L-citrulline + L-aspartate + ATP = 2-(N(omega)-L-arginino)succinate + AMP + diphosphate + H(+) [RHEA:10932]
  Location: Cytoplasm
  Evidence for the pathway: by sequence model
Step 3 of 3: Argininosuccinate lyase, gene argH (DehaBAV1_1072), UniProt A5FQ74, EC 4.3.2.1
  2-(N(omega)-L-arginino)succinate = fumarate + L-arginine [RHEA:24020]
  Location: Cytoplasm
  Evidence for the pathway: by sequence model

Sub-pathway: N(2)-acetyl-L-ornithine from L-glutamate
Step 2 of 4: Acetylglutamate kinase, gene argB (DehaBAV1_1068), UniProt A5FQ84, EC 2.7.2.8
  N-acetyl-L-glutamate + ATP = N-acetyl-L-glutamyl 5-phosphate + ADP [RHEA:14629]
  Location: Cytoplasm
  Function: Catalyzes the ATP-dependent phosphorylation of N-acetyl-L-glutamate.
  Evidence for the pathway: by sequence model
Step 3 of 4: N-acetyl-gamma-glutamyl-phosphate reductase, gene argC (DehaBAV1_1371), UniProt A5FPC2, EC 1.2.1.38
  N-acetyl-L-glutamate 5-semialdehyde + phosphate + NADP(+) = N-acetyl-L-glutamyl 5-phosphate + NADPH + H(+) [RHEA:21588]
  Location: Cytoplasm
  Function: Catalyzes the NADPH-dependent reduction of N-acetyl-5-glutamyl phosphate to yield N-acetyl-L-glutamate 5-semialdehyde.
  Evidence for the pathway: by sequence model
